Glucurone (cpd01735) in ModelSEED biochemistry

formula C6H8O6, charge 0, mass 176.0; SMILES O=C[C@H](O)[C@H]1OC(=O)[C@@H](O)[C@H]1O; InChIKey UYUXSRADSPPKRZ-SKNVOMKLSA-N

Synonyms: D-Glucofuranuronic acid, gamma-lactone; D-Glucurone; D-Glucuronic acid lactone; D-Glucuronic acid, gamma-lactone; D-Glucurono-3,6-lactone; D-Glucuronolactone; D-glucofuranuronate gamma-lactone; D-glucurono-3,6-lactone

KEGG C02670; MetaCyc D-GLUCURONOLACTONE; ChEBI 18268; BiGG glac

Formed in:
- NADP + L-Gulonolactone <=> NADPH + H+ + Glucurone (rxn02278, EC 1.1.1.20)
Consumed in:
- H2O + Glucurone => H+ + Glucuronate (rxn01081, EC 3.1.1.19)
- 2 H2O + NAD + Glucurone <=> NADH + 3 H+ + D-Glucarate (rxn02122, EC 1.2.1.3)
- H2O + Glucurone => H+ + beta-D-Glucuronic acid (rxn15214, EC 3.1.1.19)
- 2 H2O + NAD + Glucurone => NADH + 3 H+ + Glucarate (rxn32113, EC 1.2.1.3)